EC 2.1.1.355: [histone H3]-lysine9 N-trimethyltransferase (BRENDA) (part 3 of 3)
Reaction: 3 S-adenosyl-L-methionine + a [histone H3]-L-lysine9 = 3 S-adenosyl-L-homocysteine + a [histone H3]-N6,N6,N6-trimethyl-L-lysine9

Lu, C.; Klement, J.D.; Yang, D.; Albers, T.; Lebedyeva, I.O.; Waller, J.L.; Liu, K. SUV39H1 regulates human colon carcinoma apoptosis and cell cycle to promote tumor growth (2020), Cancer Lett., 476, 87-96.
Organisms: Homo sapiens
Protein: SUV39H1 (O43463)
Inhibitors (-): F5446
Function: drug target (pharmacological inhibition of SUV39H1 is an effective approach to suppress human colorectal carcinoma); malfunction (inhibition of SUV39H1 alters the expression of genes with known functions in DNA replication and cell cycle in the metastatic colon carcinoma cells, which is associated with cell cycle arrest at S phase in the metastatic human colon carcinoma cells, resulting in tumor cell apoptosis and growth inhibition in a concentration-dependent manner in vitro)
Expression: up-regulated (SUV39H1 expression is significantly up-regulated in human colorectal carcinoma as compared to normal colon)
Source tissue: colon (SUV39H1 expression is significantly up-regulated in human colorectal carcinoma as compared to normal colon); colorectal cancer cell (SUV39H1 expression is significantly up-regulated in human colorectal carcinoma as compared to normal colon)
Names used: SUV39H1

Sobiak, B.; Lesniak, W. Effect of SUV39H1 histone methyltransferase knockout on expression of differentiation-associated genes in HaCaT keratinocytes (2020), Cells, 9, 2628.
Organisms: Homo sapiens
Protein: SUV39H1 (O43463)
Function: malfunction (SUV39H1 knockout causes a marked decrease in the level of H3K9me3 and results in altered expression of some of the examined differentiation-associated genes. The rise in expression following SUV39H1 knockout concerns mainly genes of the middle/late stage of differentiation and reinforces the differentiation process in comparison to wild-type HaCaT cells)
Source tissue: HaCaT cell
Names used: H3K9 histone methyltransferase; SUV39H1 histone methyltransferase

Chen, Q.N.; Ding, X.L.; Guo, X.X.; Zhou, G.; Guan, J.S. Suv39h1 regulates memory stability by inhibiting the expression of Shank1 in hippocampal newborn neurons (2022), Eur. J. Neurosci., 55, 1424-1441.
Organisms: Mus musculus
Protein: Suv39h1 (O54864)
Function: expression of Shank1 is transiently engaged to enhance synaptogenesis during learning and is strongly suppressed by Suv39h1 from 5 h after learning; physiological function (Suv39h1 regulates memory stability by inhibiting the expression of Shank1 in hippocampal newborn neurons)
Source tissue: hippocampus; neuron
Names used: SUV39H1

Guerra, M.V.; Caceres, M.I.; Herrera-Soto, A.; Arredondo, S.B.; Varas-Godoy, M.; van Zundert, B.; Varela-Nallar, L. H3K9 Methyltransferases Suv39h1 and Suv39h2 control the differentiation of neural progenitor cells in the adult hippocampus (2021), Front. Cell Dev. Biol., 9, 778345.
Organisms: Mus musculus
Protein: Suv39h1 (O54864), Suv39h2 (Q9EQQ0)
Natural substrates and products: 3 S-adenosyl-L-methionine + a [histone H3]-L-lysine9 -> 3 S-adenosyl-L-homocysteine + a [histone H3]-N6,N6,N6-trimethyl-L-lysine9
Function: malfunction (Suv39h1 and Suv39h2 knockdown in newborn cells of the adult mouse dentate gyrus by retrovirus-mediated RNA interference impairs neuronal differentiation of progenitor cells); physiological function (during embryonic development, the repressive modification trimethylation of histone H3 on lysine 9 (H3K9me3) contributes to the cellular identity of different cell-types. H3K9me3 and H3K9 methyltransferases Suv39h1 and Suv39h2 are critically involved in the regulation of adult hippocampal neurogenesis by controlling the differentiation of neural progenitor cells); physiological function (the enzyme controls the differentiation of neural progenitor cells during neurogenesis)
Expression: down-regulated (high levels of expression at early stages of neurogenesis and the expression decreased upon differentiation); up-regulated (high levels of expression at early stages of neurogenesis and the expression decreased upon differentiation)
Source tissue: dentate gyrus; hippocampus (adult hippocampal progenitor cell); hippocampus
Names used: H3K9 methyltransferase; H3K9 methyltransferase Suv39h1; H3K9 methyltransferase Suv39h2; SUV39H1; Suv39h2

Atanasoff-Kardjalieff, A.K.; Luenne, F.; Kalinina, S.; Strauss, J.; Humpf, H.U.; Studt, L. Biosynthesis of fusapyrone depends on the H3K9 methyltransferase, FmKmt1, in Fusarium mangiferae (2021), Front. Fungal Biol., 2, 671796.
Organisms: Fusarium mangiferae, Fusarium mangiferae MRC7560
Protein: KMT1 (A0A1L7TZE5) [Fusarium mangiferae, Fusarium mangiferae MRC7560]
Function: malfunction (loss of FmKmt1 has a moderate though significant impact on fungal hyphal growth and asexual development. Removal of FmKMT1 results in an almost complete loss of fusapyrone and deoxyfusapyrone. Deletion of FmKMT1 increases beauvericin biosynthesis) [Fusarium mangiferae]; physiological function (biosynthesis of fusapyrone depends on the H3K9 methyltransferase FmKmt1. FmKmt1 slightly though significantly affects fungal growth and conidiation. FmKmt1 slightly but significantly contributes to the osmotic stress response in Fusarium mangiferae) [Fusarium mangiferae]
Names used: FmKmt1 [Fusarium mangiferae]; H3K9 methyltransferase [Fusarium mangiferae]

Sharifulina, S.; Dzreyan, V.; Guzenko, V.; Demyanenko, S. Histone methyltransferases SUV39H1 and G9a and DNA methyltransferase DNMT1 in penumbra neurons and astrocytes after photothrombotic stroke (2021), Int. J. Mol. Sci., 22, 12483.
Organisms: Rattus norvegicus
Inhibitors (-): A-366 (the inhibitor protects penumbra cells from apoptosis and reduces the volume of photothrombotic stroke-induced cerebral infarction); BIX01294 (the inhibitor protects penumbra cells from apoptosis and reduces the volume of photothrombotic stroke-induced cerebral infarction)
Expression: up-regulated (an increase in the level of SUV39H1 in the penumbra at 24 h after photothrombotic stroke); up-regulated (G9a is overexpressed at 4 and 24 h after photothrombotic stroke)
Names used: histone methyltransferases G9a; histone methyltransferases SUV39H1

He, D.; Guo, Y.; Cheng, J.; Wang, Y. Chl1 coordinates with H3K9 methyltransferase Clr4 to reduce the accumulation of RNA-DNA hybrids and maintain genome stability (2022), iScience, 25, 104313.
Organisms: Schizosaccharomyces pombe
Function: helicase Chl1 coordinates with Clr4 to eliminate RNA/DNA hybrids, which contributes to the maintenance of genome integrity. Chl1 is required for genome stability in clr4DELTA cells
Names used: Clr4; H3K9 methyltransferase

Weirich, S.; Khella, M.S.; Jeltsch, A. Structure, activity and function of the Suv39h1 and Suv39h2 protein lysine methyltransferases (2021), Life, 11, 703.
Organisms: Homo sapiens
Protein: SUV39H1 (O43463), SUV39H2 (Q9H5I1)
Natural substrates and products: S-adenosyl-L-methionine + a [histone H3]-N6,N6-dimethyl-L-lysine9 -> S-adenosyl-L-homocysteine + a [histone H3]-N6,N6,N6-trimethyl-L-lysine9 (the enzyme introduce H3K9me3 at pericentric heterochromatin); S-adenosyl-L-methionine + a [histone H3]-N6-methyl-L-lysine9 -> S-adenosyl-L-homocysteine + a [histone H3]-N6,N6-dimethyl-L-lysine9 (the enzyme introduce H3K9me3 at pericentric heterochromatin)
Substrates and products: SUV39H2 also trimethylates LSD1 at K322. SUV39H2 also methylates K134 of H2AX; other non-histone substrates of SUV39H1 also have chromatin associated roles: methylation of RAG2 by SUV39H1 occurs within its NLS and it alter its sub-nuclear localization. SUV39H1 can also methylate DOT1L.; S-adenosyl-L-methionine + a [histone H3]-N6,N6-dimethyl-L-lysine9 -> S-adenosyl-L-homocysteine + a [histone H3]-N6,N6,N6-trimethyl-L-lysine9; S-adenosyl-L-methionine + a [histone H3]-N6-methyl-L-lysine9 -> S-adenosyl-L-homocysteine + a [histone H3]-N6,N6-dimethyl-L-lysine9
Function: malfunction (dysregulation of SUV39H1 is observed in different cancers); physiological function (the enzyme has roles in the brain during early neurodevelopment. Important roles in the maintenance of heterochromatin and gene repression. The enzyme is connected to cancer, having oncogenic or tumor-suppressive roles depending on the tumor type); physiological function (important roles in the maintenance of heterochromatin and gene repression. The enzyme is connected to cancer, having oncogenic or tumor-suppressive roles depending on the tumor type. SUV39H1-mediated H3K9 trimethylation regulates the expression of several genes)
Expression: down-regulated (expression of SUV39H1 declines with age in hematopoietic stem cells); up-regulated (SUV39H2 is overexpressed in many cancer tissues, such as leukemia, lymphomas, lung cancer, breast cancer, colorectal cancer, gastric cancer and hepatocellular cancer)
Source tissue: adipose tissue; amygdala; basal ganglion; cardiac muscle (low expression); cerebellar cortex; cerebellum (very high expression); cerebellum; colon; corpus callosum (low expression); corpus callosum; epididymis; esophagus; gall bladder (low expression); gall bladder; hypophysis; kidney; liver (low expression); liver; lung; lymph node; lymph node (high expression); midbrain; ovary; pancreas (low expression); pectoral muscle (low expression); pectoral muscle; placenta; prostate gland; retina; salivary gland (low expression); seminal vesicle; seminal vesicle (low expression); skeletal muscle; small intestine; smooth muscle; spleen; spleen (high expression); testis (high expression); testis; thymus (high expressiond); thymus (very high expression); thyroid gland; tongue; tonsil; tonsil (high expression); urinary bladder; uterine cervix; uterine endometrium; vagina (low activity); vas deferens; vermiform appendix
Stability: SUV39H2 is degraded through the ubiquitin-proteasomal pathway and its half-life was reduced by interaction with the translationally controlled tumor protein
Names used: SUV39H1; Suv39h2

Wang, L.; Liu, J.; Li, X.; Lyu, X.; Liu, Z.; Zhao, H.; Jiao, X.; Zhang, W.; Xie, J.; Liu, W. A histone H3K9 methyltransferase Dim5 mediates repression of sorbicillinoid biosynthesis in Trichoderma reesei (2022), Microb. Biotechnol., 15, 2533-2546.
Organisms: Trichoderma reesei, Trichoderma reesei QM6a
Protein: TRIREDRAFT_111216 (G0RU80) [Trichoderma reesei, Trichoderma reesei QM6a]
Function: evolution (protein BLAST analyses shows that Dim5 orthologues are widely distributed amongst filamentous Trichoderma, Penicillium, Fusarium, Neurospora and Aspergillus species, although they exhibit different amino acid lengths. To analyse the phylogenetic relationship between Dim5 homologues from filamentous fungi and SpClr4, a phylogenetic tree is built using Dim5 orthologues from this species as well as SpClr4. Filamentous fungi Dim5 orthologues form two distinct clusters from SpClr4. Amongst them, Trichoderma Dim5 shows a close evolutionary relationship with the orthologues from Fusarium and Neurospora species) [Trichoderma reesei]; malfunction (TrDIM5 deletion causes an impaired vegetative growth as well as conidiation, whereas the DELTATrdim5 strain displays a remarkable increase in sorbicillinoid production. Post TrDIM5 deletion, the transcription of sorbicillinoid biosynthesis-related genes is significantly upregulated with a more open chromatin structure) [Trichoderma reesei]; physiological function (TrDim5 facilitates vegetative growth and conidiation of Trichoderma reesei) [Trichoderma reesei]
Names used: Dim5 [Trichoderma reesei]; histone H3K9 methyltransferase [Trichoderma reesei]; Trire2_111216 [Trichoderma reesei]

Lee, J.E.; Park, S.Y.; Han, P.L. Aging-dependent downregulation of SUV39H1 histone methyltransferase increases susceptibility to stress-induced depressive behavior (2021), Mol. Neurobiol., 58, 6427-6442.
Organisms: Mus musculus
Protein: Suv39h1 (O54864)
Function: malfunction (the siRNA-mediated knockdown of SUV39H1 increases Mkp-1 expression and suppresses p-CREB and Bdnf expression in HT22 cells and in the hippocampus of mice)
Expression: down-regulated (aged mice show decreased expression of SUV39H1 histone methyltransferase in the hippocampus); up-regulated (rosmarinic acid increases SUV39H1 expression)
Names used: SUV39H1 histone methyltransferase